Organism: Homo sapiens

Receptors in cell-cell communication lists:
SEMA4A (Semaphorin-4A): listed by Baccin 2019 (via LIANA); most lists have ligand and receptor the other way round

Ligand: PLXND1
Protein name: Plexin-D1